Tretinoin
Ciona intestinalis, Comparative Toxicogenomics Database, MeSH D014212

Tretinoin results in increased expression of mRNA:
- AIFM1, CAV1, CDH23, CYP26A1, GNRH2, HOX1, HOX3, LMX1B, NR2F1, RNF126, SSPO, SULT1B1, TRIM2, VDR (PMID 15977162)

Interactions in context:
- [Tretinoin co-treated with Puromycin] results in increased expression of CYP26A1 mRNA (PMID 15977162)
- [Tretinoin co-treated with Puromycin] results in increased expression of GJA4 mRNA (PMID 15977162)
- [Tretinoin co-treated with Puromycin] results in increased expression of KIF20B mRNA (PMID 15977162)
- [Tretinoin co-treated with Puromycin] results in increased expression of KIF4 mRNA (PMID 15977162)
- [Tretinoin co-treated with Puromycin] results in increased expression of RAD50 mRNA (PMID 15977162)
- [Tretinoin co-treated with Puromycin] results in increased expression of RNF126 mRNA (PMID 15977162)
